Transcription factor: NFATC4 (nuclear factor of activated T cells 4)
Organism: Homo sapiens
Source: CollecTRI
Content: signed transcription factor to target gene interactions collected from curated and text-mined resources

Activated targets (17):
- ACHE (acetylcholinesterase (Yt blood group)): ExTRI, GEREDB; PMID 17320203
- ADSS1 (adenylosuccinate synthase 1): GEREDB; PMID 10636885
- BDNF (brain derived neurotrophic factor): ExTRI, GEREDB; PMID 12954875, 17488277, 19955386
- CGA (glycoprotein hormones, alpha polypeptide): ExTRI, NTNU curated; PMID 21986493
- COL1A1 (collagen type I alpha 1 chain): ExTRI, GEREDB; PMID 17430895
- CTSD (cathepsin D): ExTRI, NTNU curated; PMID 16219765
- ESR1 (estrogen receptor 1): ExTRI, GEREDB; PMID 16219765, 17194453
- ESR2 (estrogen receptor 2): ExTRI, GEREDB; PMID 17194453
- GPC6 (glypican 6): SIGNOR; PMID 21871017
- MYOZ1 (myozenin 1): ExTRI, GEREDB, Pavlidis2021; PMID 17341303
- MYOZ2 (myozenin 2): GEREDB, Pavlidis2021; PMID 17341303
- NFATC4 (nuclear factor of activated T cells 4): ExTRI, NTNU curated; PMID 17108007
- NPPA (natriuretic peptide A): ExTRI, GEREDB; PMID 19560554
- PTGS2 (prostaglandin-endoperoxide synthase 2): ExTRI, GEREDB, SIGNOR; PMID 16718377, 16803872, 21871017
- TFF1 (trefoil factor 1): NTNU curated; PMID 16219765
- TNF (tumor necrosis factor): CytReg, ExTRI; PMID 16489119, 17242187
- VEGFA (vascular endothelial growth factor A): ExTRI, NTNU curated; PMID 23390317

Repressed targets (7):
- ADIPOQ (adiponectin, C1Q and collagen domain containing): ExTRI, GOA; PMID 16644691
- AXIN2 (axin 2): GOA; PMID 21880741
- B3GAT3 (beta-1,3-glucuronyltransferase 3): ExTRI, GEREDB; PMID 19147493
- DKK1 (dickkopf Wnt signaling pathway inhibitor 1): GOA; PMID 21880741
- IL12B (interleukin 12B): CytReg; PMID 12876285
- LCN2 (lipocalin 2): GEREDB; PMID 20101218
- TNFSF10 (TNF superfamily member 10): CytReg; PMID 21603612

Targets with no sign in the literature, counted as activated by default (19):
- RCAN1 (regulator of calcineurin 1): ExTRI; PMID 21606195
- GAP43 (growth associated protein 43): ExTRI; PMID 19443652
- PIK3R1 (phosphoinositide-3-kinase regulatory subunit 1): ExTRI; PMID 17242187
- NGF (nerve growth factor): ExTRI; PMID 17488277
- PTEN (phosphatase and tensin homolog): ExTRI; PMID 21148296
- EGF (epidermal growth factor): ExTRI; PMID 16718377
- MYL2 (myosin light chain 2): ExTRI; PMID 15272022
- ITPR1 (inositol 1,4,5-trisphosphate receptor type 1): ExTRI; PMID 22686291
- CRTC1 (CREB regulated transcription coactivator 1): ExTRI; PMID 21986493
- GJA1 (gap junction protein alpha 1): ExTRI; PMID 21606195
- NOS2 (nitric oxide synthase 2): ExTRI; PMID 16475165
- NUP214 (nucleoporin 214): ExTRI; PMID 23407945
- LEP (leptin): ExTRI; PMID 19560554
- GSK3B (glycogen synthase kinase 3 beta): ExTRI; PMID 10537109
- NFIC (nuclear factor I C): ExTRI; PMID 23407945
- MYH7 (myosin heavy chain 7): ExTRI; PMID 21606195
- FSHB (follicle stimulating hormone subunit beta): ExTRI; PMID 21986493
- LPIN1 (lipin 1): ExTRI; PMID 20385772
- IL2 (interleukin 2): ExTRI; PMID 17118192
